SRSF9 (Homo sapiens): relations recorded in PhosphoSitePlus

SRSF9 has its phosphorylation controlled by CDK2 [PMID 16964243, 17287340, 17924679, 18212344, 18220336, 18669648 and 47 more].